tRNA nucleotidyltransferase
Rhea reaction RHEA:10628 (part 1 of 2)

Enzyme classification: EC 2.7.7.56, tRNA nucleotidyltransferase
Equation: tRNA(n+1) + phosphate = tRNA(n) + a ribonucleoside 5'-diphosphate
Left side:
- tRNA(n+1): POLYMER:17344; formula H2O(C5H7O6PR)n+1, charge (0)(-1)n+1; polymer of CHEBI:173114
- phosphate [hydrogenphosphate]: CHEBI:43474; formula HO4P, charge -2; SMILES O=P([O-])([O-])O
Right side:
- tRNA(n): POLYMER:17343; formula H2O(C5H7O6PR)n, charge (0)(-1)n; polymer of CHEBI:173114
- a ribonucleoside 5'-diphosphate [nucleoside 5'-diphosphate(3−)]: CHEBI:57930; formula C5H8O10P2R, charge -3; SMILES *[C@@H]1O[C@H](COP(=O)([O-])OP(=O)([O-])[O-])[C@@H](O)[C@H]1O
Status: approved, chemically balanced.
Gene Ontology function: GO:0009022 tRNA nucleotidyltransferase activity
Cross-references: EcoCyc TRNA-NUCLEOTIDYLTRANSFERASE-RXN; MetaCyc TRNA-NUCLEOTIDYLTRANSFERASE-RXN; KEGG R07285
Specific form of: RNA(n+1) + phosphate = RNA(n) + a ribonucleoside 5'-diphosphate (RHEA:22096)

Enzymes curated in Swiss-Prot (420 proteins, 420 organisms):
- Escherichia coli (strain K12 / MC4100 / BW2952): rph, Ribonuclease PH (P0CG18; experimental; PMID:1512253)
- Acaryochloris marina (strain MBIC 11017): rph, Ribonuclease PH (B0CAB9; by sequence model)
- Acinetobacter baumannii (strain AB0057): rph, Ribonuclease PH (B7IBN8; by sequence model)
- Acinetobacter baumannii (strain AB307-0294): rph, Ribonuclease PH (B7H2J6; by sequence model)
- Acinetobacter baumannii (strain ACICU): rph, Ribonuclease PH (B2I029; by sequence model)
- Acinetobacter baumannii (strain ATCC 17978 / DSM 105126 / CIP 53.77 / LMG 1025 / NCDC KC755 / 5377): rph, Ribonuclease PH (A3M0U3; by sequence model)
- Acinetobacter baumannii (strain AYE): rph, Ribonuclease PH (B0V5W8; by sequence model)
- Acinetobacter baumannii (strain SDF): rph, Ribonuclease PH (B0VMP4; by sequence model)
- Acinetobacter baylyi (strain ATCC 33305 / BD413 / ADP1): rph, Ribonuclease PH (Q6FFX5; by sequence model)
- Actinobacillus pleuropneumoniae serotype 3 (strain JL03): rph, Ribonuclease PH (B0BRL3; by sequence model)
- Actinobacillus pleuropneumoniae serotype 5b (strain L20): rph, Ribonuclease PH (A3MYC7; by sequence model)
- Actinobacillus pleuropneumoniae serotype 7 (strain AP76): rph, Ribonuclease PH (B3GZP5; by sequence model)
- Actinobacillus succinogenes (strain ATCC 55618 / DSM 22257 / CCUG 43843 / 130Z): rph, Ribonuclease PH (A6VLF1; by sequence model)
- Afipia carboxidovorans (strain ATCC 49405 / DSM 1227 / KCTC 32145 / OM5) (Oligotropha carboxidovorans): rph, Ribonuclease PH (B6JCH9; by sequence model)
- Agrobacterium fabrum (strain C58 / ATCC 33970) (Agrobacterium tumefaciens (strain C58)): rph, Ribonuclease PH (Q8UIG8; by sequence model)
- Alcanivorax borkumensis (strain ATCC 700651 / DSM 11573 / NCIMB 13689 / SK2): rph, Ribonuclease PH (Q0VT66; by sequence model)
- Aliivibrio fischeri (strain ATCC 700601 / ES114) (Vibrio fischeri): rph, Ribonuclease PH (Q5E8P0; by sequence model)
- Aliivibrio fischeri (strain MJ11) (Vibrio fischeri): rph, Ribonuclease PH (B5FFE2; by sequence model)
- Aliivibrio salmonicida (strain LFI1238) (Vibrio salmonicida (strain LFI1238)): rph, Ribonuclease PH (B6EPI9; by sequence model)
- Alkalilimnicola ehrlichii (strain ATCC BAA-1101 / DSM 17681 / MLHE-1): rph, Ribonuclease PH (Q0A5V1; by sequence model)
- Alteromonas mediterranea (strain DSM 17117 / CIP 110805 / LMG 28347 / Deep ecotype): rph1, Ribonuclease PH (B4S201; by sequence model)
- Anaeromyxobacter dehalogenans (strain 2CP-C): rph, Ribonuclease PH (Q2IEX1; by sequence model)
- Anaeromyxobacter dehalogenans (strain ATCC BAA-258 / DSM 21875 / 2CP-1): rph, Ribonuclease PH (B8J5H5; by sequence model)
- Anaeromyxobacter sp. (strain Fw109-5): rph, Ribonuclease PH (A7HFW3; by sequence model)
- Anaeromyxobacter sp. (strain K): rph, Ribonuclease PH (B4UBI2; by sequence model)
- Anoxybacillus flavithermus (strain DSM 21510 / WK1): rph, Ribonuclease PH (B7GH12; by sequence model)
- Aquifex aeolicus (strain VF5): rph, Ribonuclease PH (O67069; by sequence model)
- Aromatoleum aromaticum (strain DSM 19018 / LMG 30748 / EbN1) (Azoarcus sp. (strain EbN1)): rph, Ribonuclease PH (Q5P5J6; by sequence model)
- Azoarcus olearius: rph, Ribonuclease PH (A1KCM3; by sequence model)
- Azorhizobium caulinodans (strain ATCC 43989 / DSM 5975 / JCM 20966 / LMG 6465 / NBRC 14845 / NCIMB 13405 / ORS 571): rph, Ribonuclease PH (A8HV93; by sequence model)
- Azotobacter vinelandii (strain DJ / ATCC BAA-1303): rph, Ribonuclease PH (C1DI48; by sequence model)
- Bacillus anthracis: rph, Ribonuclease PH (Q81LA9; by sequence model)
- Bacillus anthracis (strain A0248): rph, Ribonuclease PH (C3PA74; by sequence model)
- Bacillus anthracis (strain CDC 684 / NRRL 3495): rph, Ribonuclease PH (C3L7T5; by sequence model)
- Bacillus cereus (strain 03BB102): rph, Ribonuclease PH (C1ETS9; by sequence model)
- Bacillus cereus (strain AH187): rph, Ribonuclease PH (B7HQP4; by sequence model)
- Bacillus cereus (strain AH820): rph, Ribonuclease PH (B7JQ74; by sequence model)
- Bacillus cereus (strain ATCC 10987 / NRS 248): rph, Ribonuclease PH (Q72ZT1; by sequence model)
- Bacillus cereus (strain ATCC 14579 / DSM 31 / CCUG 7414 / JCM 2152 / NBRC 15305 / NCIMB 9373 / NCTC 2599 / NRRL B-3711): rph, Ribonuclease PH (Q817P3; by sequence model)
- Bacillus cereus (strain B4264): rph, Ribonuclease PH (B7HEB3; by sequence model)
- Bacillus cereus (strain G9842): rph, Ribonuclease PH (B7IIZ1; by sequence model)
- Bacillus cereus (strain Q1): rph, Ribonuclease PH (B9IZ73; by sequence model)
- Bacillus cereus (strain ZK / E33L): rph, Ribonuclease PH (Q633V4; by sequence model)
- Bacillus cytotoxicus (strain DSM 22905 / CIP 110041 / 391-98 / NVH 391-98): rph, Ribonuclease PH (A7GTG6; by sequence model)
- Bacillus licheniformis (strain ATCC 14580 / DSM 13 / JCM 2505 / CCUG 7422 / NBRC 12200 / NCIMB 9375 / NCTC 10341 / NRRL NRS-1264 / Gibson 46): rph, Ribonuclease PH (Q65GG2; by sequence model)
- Bacillus mycoides (strain KBAB4) (Bacillus weihenstephanensis): rph, Ribonuclease PH (A9VIV4; by sequence model)
- Bacillus pumilus (strain SAFR-032): rph, Ribonuclease PH (A8FFY6; by sequence model)
- Bacillus subtilis (strain 168): rph, Ribonuclease PH (P28619; by sequence model)
- Bacillus thuringiensis subsp. konkukian (strain 97-27): rph, Ribonuclease PH (Q6HD42; by sequence model)
- Bacillus velezensis (strain DSM 23117 / BGSC 10A6 / LMG 26770 / FZB42) (Bacillus amyloliquefaciens subsp. plantarum): rph, Ribonuclease PH (A7Z7C6; by sequence model)
- Bdellovibrio bacteriovorus (strain ATCC 15356 / DSM 50701 / NCIMB 9529 / HD100): rph, Ribonuclease PH (Q6MJR9; by sequence model)
- Beijerinckia indica subsp. indica (strain ATCC 9039 / DSM 1715 / NCIMB 8712): rph, Ribonuclease PH (B2IH14; by sequence model)
- Bifidobacterium longum (strain NCC 2705): rph, Ribonuclease PH (Q8G7I0; by sequence model)
- Bordetella bronchiseptica (strain ATCC BAA-588 / NCTC 13252 / RB50) (Alcaligenes bronchisepticus): rph, Ribonuclease PH (Q7WI90; by sequence model)
- Bordetella parapertussis (strain 12822 / ATCC BAA-587 / NCTC 13253): rph, Ribonuclease PH (Q7W6C1; by sequence model)
- Bordetella pertussis (strain Tohama I / ATCC BAA-589 / NCTC 13251): rph, Ribonuclease PH (Q7VXY3; by sequence model)
- Bradyrhizobium diazoefficiens (strain JCM 10833 / BCRC 13528 / IAM 13628 / NBRC 14792 / USDA 110): rph, Ribonuclease PH (Q89WK4; by sequence model)
- Bradyrhizobium sp. (strain BTAi1 / ATCC BAA-1182): rph, Ribonuclease PH (A5E8I9; by sequence model)
- Bradyrhizobium sp. (strain ORS 278): rph, Ribonuclease PH (A4YJR3; by sequence model)
- Brevibacillus brevis (strain 47 / JCM 6285 / NBRC 100599): rph, Ribonuclease PH (C0ZAF8; by sequence model)
- Brucella abortus (strain 2308): rph, Ribonuclease PH (Q2YP33; by sequence model)
- Brucella abortus (strain S19): rph, Ribonuclease PH (B2S8G4; by sequence model)
- Brucella abortus biovar 1 (strain 9-941): rph, Ribonuclease PH (Q57FK3; by sequence model)
- Brucella anthropi (strain ATCC 49188 / DSM 6882 / CCUG 24695 / JCM 21032 / LMG 3331 / NBRC 15819 / NCTC 12168 / Alc 37) (Ochrobactrum anthropi): rph, Ribonuclease PH (A6WVA9; by sequence model)
- Brucella canis (strain ATCC 23365 / NCTC 10854 / RM-666): rph, Ribonuclease PH (A9M7B8; by sequence model)
- Brucella melitensis biotype 1 (strain ATCC 23456 / CCUG 17765 / NCTC 10094 / 16M): rph, Ribonuclease PH (Q8YEV2; by sequence model)
- Brucella melitensis biotype 2 (strain ATCC 23457): rph, Ribonuclease PH (C0RGM7; by sequence model)
- Brucella ovis (strain ATCC 25840 / 63/290 / NCTC 10512): rph, Ribonuclease PH (A5VNA8; by sequence model)
- Brucella suis (strain ATCC 23445 / NCTC 10510): rph, Ribonuclease PH (B0CJ32; by sequence model)
- Brucella suis biovar 1 (strain 1330): rph, Ribonuclease PH (Q8G2Y5; by sequence model)
- Burkholderia ambifaria (strain ATCC BAA-244 / DSM 16087 / CCUG 44356 / LMG 19182 / AMMD) (Burkholderia cepacia (strain AMMD)): rph, Ribonuclease PH (Q0BHF7; by sequence model)
- Burkholderia ambifaria (strain MC40-6): rph, Ribonuclease PH (B1YUN3; by sequence model)
- Burkholderia cenocepacia (strain ATCC BAA-245 / DSM 16553 / LMG 16656 / NCTC 13227 / J2315 / CF5610) (Burkholderia cepacia (strain J2315)): rph, Ribonuclease PH (B4EBP8; by sequence model)
- Burkholderia cenocepacia (strain HI2424): rph, Ribonuclease PH (A0K5H3; by sequence model)
- Burkholderia lata (strain ATCC 17760 / DSM 23089 / LMG 22485 / NCIMB 9086 / R18194 / 383): rph, Ribonuclease PH (Q39IL4; by sequence model)
- Burkholderia mallei (strain ATCC 23344): rph, Ribonuclease PH (Q62HZ8; by sequence model)
- Burkholderia mallei (strain NCTC 10229): rph, Ribonuclease PH (A2S9I2; by sequence model)
- Burkholderia mallei (strain NCTC 10247): rph, Ribonuclease PH (A3MML4; by sequence model)
- Burkholderia multivorans (strain ATCC 17616 / 249): rph, Ribonuclease PH (A9AEQ7; by sequence model)
- Burkholderia orbicola (strain AU 1054): rph, Ribonuclease PH (Q1BY75; by sequence model)
- Burkholderia orbicola (strain MC0-3): rph, Ribonuclease PH (B1JXM2; by sequence model)
- Burkholderia pseudomallei (strain 1106a): rph, Ribonuclease PH (A3NY37; by sequence model)
- Burkholderia pseudomallei (strain 668): rph, Ribonuclease PH (A3NC95; by sequence model)
- Burkholderia pseudomallei (strain K96243): rph, Ribonuclease PH (Q63RV5; by sequence model)
- Burkholderia thailandensis (strain ATCC 700388 / DSM 13276 / CCUG 48851 / CIP 106301 / E264): rph, Ribonuclease PH (Q2SY74; by sequence model)
- Burkholderia vietnamiensis (strain G4 / LMG 22486) (Burkholderia cepacia (strain R1808)): rph, Ribonuclease PH (A4JCC2; by sequence model)
- Caldanaerobacter subterraneus subsp. tengcongensis (strain DSM 15242 / JCM 11007 / NBRC 100824 / MB4) (Thermoanaerobacter tengcongensis): rph, Ribonuclease PH (Q8RC30; by sequence model)
- Caldicellulosiruptor bescii (strain ATCC BAA-1888 / DSM 6725 / KCTC 15123 / Z-1320) (Anaerocellum thermophilum): rph, Ribonuclease PH (B9MQJ8; by sequence model)
- Caldicellulosiruptor saccharolyticus (strain ATCC 43494 / DSM 8903 / Tp8T 6331): rph, Ribonuclease PH (A4XI64; by sequence model)
- Carboxydothermus hydrogenoformans (strain ATCC BAA-161 / DSM 6008 / Z-2901): rph, Ribonuclease PH (Q3AFA0; by sequence model)
- Caulobacter sp. (strain K31): rph, Ribonuclease PH (B0T369; by sequence model)
- Caulobacter vibrioides (strain ATCC 19089 / CIP 103742 / CB 15) (Caulobacter crescentus): rph, Ribonuclease PH (P0CAW5; by sequence model)
- Caulobacter vibrioides (strain NA1000 / CB15N) (Caulobacter crescentus): rph, Ribonuclease PH (B8GXP2; by sequence model)
- Cellvibrio japonicus (strain Ueda107) (Pseudomonas fluorescens subsp. cellulosa): rph, Ribonuclease PH (B3PGE8; by sequence model)
- Cereibacter sphaeroides (strain ATCC 17025 / ATH 2.4.3) (Rhodobacter sphaeroides): rph, Ribonuclease PH (A4WVY1; by sequence model)
- Cereibacter sphaeroides (strain ATCC 17029 / ATH 2.4.9) (Rhodobacter sphaeroides): rph, Ribonuclease PH (A3PNR8; by sequence model)
- Cereibacter sphaeroides (strain KD131 / KCTC 12085) (Rhodobacter sphaeroides): rph, Ribonuclease PH (B9KPU4; by sequence model)
- Chelativorans sp. (strain BNC1): rph, Ribonuclease PH (Q11B42; by sequence model)
- Chromobacterium violaceum (strain ATCC 12472 / DSM 30191 / JCM 1249 / CCUG 213 / NBRC 12614 / NCIMB 9131 / NCTC 9757 / MK): rph, Ribonuclease PH (Q7MBD4; by sequence model)
- Citrobacter koseri (strain ATCC BAA-895 / CDC 4225-83 / SGSC4696): rph, Ribonuclease PH (A8ARN1; by sequence model)
- Clostridium botulinum (strain Alaska E43 / Type E3): rph, Ribonuclease PH (B2UZ31; by sequence model)
- Clostridium botulinum (strain Eklund 17B / Type B): rph, Ribonuclease PH (B2TJ05; by sequence model)
- Clostridium kluyveri (strain ATCC 8527 / DSM 555 / NBRC 12016 / NCIMB 10680 / K1): rph, Ribonuclease PH (A5N2V9; by sequence model)
- Clostridium kluyveri (strain NBRC 12016): rph, Ribonuclease PH (B9DWL2; by sequence model)
- Clostridium perfringens (strain 13 / Type A): rph, Ribonuclease PH (Q8XI67; by sequence model)
- Clostridium perfringens (strain ATCC 13124 / DSM 756 / JCM 1290 / NCIMB 6125 / NCTC 8237 / Type A): rph, Ribonuclease PH (Q0TN64; by sequence model)
- Clostridium perfringens (strain SM101 / Type A): rph, Ribonuclease PH (Q0SQU1; by sequence model)
- Colwellia psychrerythraea (strain 34H / ATCC BAA-681) (Vibrio psychroerythus): rph, Ribonuclease PH (Q48AN3; by sequence model)
- Corynebacterium diphtheriae (strain ATCC 700971 / NCTC 13129 / Biotype gravis): rph, Ribonuclease PH (Q6NFN6; by sequence model)
- Corynebacterium efficiens (strain DSM 44549 / YS-314 / AJ 12310 / JCM 11189 / NBRC 100395): rph, Ribonuclease PH (Q8FMU8; by sequence model)
- Corynebacterium glutamicum (strain ATCC 13032 / DSM 20300 / JCM 1318 / BCRC 11384 / CCUG 27702 / LMG 3730 / NBRC 12168 / NCIMB 10025 / NRRL B-2784 / 534): rph, Ribonuclease PH (Q8NMR4; by sequence model)
- Corynebacterium glutamicum (strain R): rph, Ribonuclease PH (A4QGQ6; by sequence model)
- Corynebacterium kroppenstedtii (strain DSM 44385 / JCM 11950 / CIP 105744 / CCUG 35717): rph, Ribonuclease PH (C4LJY5; by sequence model)
- Coxiella burnetii (strain Dugway 5J108-111): rph, Ribonuclease PH (A9KGR9; by sequence model)
- Coxiella burnetii (strain RSA 331 / Henzerling II): rph, Ribonuclease PH (A9NB33; by sequence model)
- Coxiella burnetii (strain RSA 493 / Nine Mile phase I): rph, Ribonuclease PH (Q83EL9; by sequence model)
- Crocosphaera subtropica (strain ATCC 51142 / BH68) (Cyanothece sp. (strain ATCC 51142)): rph, Ribonuclease PH (B1WUL8; by sequence model)
- Cupriavidus metallidurans (strain ATCC 43123 / DSM 2839 / NBRC 102507 / CH34) (Ralstonia metallidurans): rph, Ribonuclease PH (Q1LQ38; by sequence model)
- Cupriavidus necator (strain ATCC 17699 / DSM 428 / KCTC 22496 / NCIMB 10442 / H16 / Stanier 337) (Ralstonia eutropha): rph, Ribonuclease PH (Q0KD27; by sequence model)
- Cupriavidus taiwanensis (strain DSM 17343 / BCRC 17206 / CCUG 44338 / CIP 107171 / LMG 19424 / R1) (Ralstonia taiwanensis (strain LMG 19424)): rph, Ribonuclease PH (B3R3N0; by sequence model)
- Cutibacterium acnes (strain DSM 16379 / KPA171202) (Propionibacterium acnes): rph, Ribonuclease PH (Q6A759; by sequence model)
- Cyanothece sp. (strain PCC 7425 / ATCC 29141): rph, Ribonuclease PH (B8HPC6; by sequence model)
- Dechloromonas aromatica (strain RCB): rph, Ribonuclease PH (Q479A2; by sequence model)
- Dehalococcoides mccartyi (strain ATCC BAA-2100 / JCM 16839 / KCTC 5957 / BAV1): rph, Ribonuclease PH (A5FQ49; by sequence model)
- Dehalococcoides mccartyi (strain ATCC BAA-2266 / KCTC 15142 / 195) (Dehalococcoides ethenogenes (strain 195)): rph, Ribonuclease PH (Q3Z6Z8; by sequence model)
- Dehalococcoides mccartyi (strain CBDB1): rph, Ribonuclease PH (Q3ZYH8; by sequence model)
- Deinococcus radiodurans (strain ATCC 13939 / DSM 20539 / JCM 16871 / CCUG 27074 / LMG 4051 / NBRC 15346 / NCIMB 9279 / VKM B-1422 / R1): rph, Ribonuclease PH (Q9RU11; by sequence model)
- Desulforamulus reducens (strain ATCC BAA-1160 / DSM 100696 / MI-1) (Desulfotomaculum reducens): rph, Ribonuclease PH (A4J7Y7; by sequence model)
- Desulforudis audaxviator (strain MP104C): rph, Ribonuclease PH (B1I4W9; by sequence model)
- Desulfotalea psychrophila (strain LSv54 / DSM 12343): rph, Ribonuclease PH (Q6ANS2; by sequence model)
- Dichelobacter nodosus (strain VCS1703A): rph, Ribonuclease PH (A5EV74; by sequence model)
- Dictyoglomus thermophilum (strain ATCC 35947 / DSM 3960 / H-6-12): rph, Ribonuclease PH (B5YEU4; by sequence model)
- Dictyoglomus turgidum (strain DSM 6724 / Z-1310): rph, Ribonuclease PH (B8E0G7; by sequence model)
- Dinoroseobacter shibae (strain DSM 16493 / NCIMB 14021 / DFL 12): rph, Ribonuclease PH (A8LPD1; by sequence model)
- Ectopseudomonas mendocina (strain ymp) (Pseudomonas mendocina): rph, Ribonuclease PH (A4Y0L7; by sequence model)
- Edwardsiella ictaluri (strain 93-146): rph, Ribonuclease PH (C5B9C9; by sequence model)
- Enterobacter sp. (strain 638): rph, Ribonuclease PH (A4W506; by sequence model)
- Erwinia tasmaniensis (strain DSM 17950 / CFBP 7177 / CIP 109463 / NCPPB 4357 / Et1/99): rph, Ribonuclease PH (B2VF76; by sequence model)
- Erythrobacter litoralis (strain HTCC2594): rph, Ribonuclease PH (Q2NAJ7; by sequence model)
- Escherichia coli (strain ATCC 8739 / DSM 1576 / NBRC 3972 / NCIMB 8545 / WDCM 00012 / Crooks): rph, Ribonuclease PH (B1IYV7; by sequence model)
- Escherichia coli (strain SE11): rph, Ribonuclease PH (B6I3M0; by sequence model)
- Escherichia coli (strain SMS-3-5 / SECEC): rph, Ribonuclease PH (B1LK80; by sequence model)
- Escherichia coli O127:H6 (strain E2348/69 / EPEC): rph, Ribonuclease PH (B7UM50; by sequence model)
- Escherichia coli O139:H28 (strain E24377A / ETEC): rph, Ribonuclease PH (A7ZTJ4; by sequence model)
- Escherichia coli O157:H7: rph, Ribonuclease PH (P66680; by sequence model)
- Escherichia coli O157:H7 (strain EC4115 / EHEC): rph, Ribonuclease PH (B5YWE1; by sequence model)
- Escherichia coli O1:K1 / APEC: rph, Ribonuclease PH (A1AHH4; by sequence model)
- Escherichia coli O6:H1 (strain CFT073 / ATCC 700928 / UPEC): rph, Ribonuclease PH (P66679; by sequence model)
- Escherichia coli O6:K15:H31 (strain 536 / UPEC): rph, Ribonuclease PH (Q0TBG6; by sequence model)
- Escherichia coli O9:H4 (strain HS): rph, Ribonuclease PH (A8A6A5; by sequence model)
- Exiguobacterium artemiae (strain DSM 17290 / CCUG 55495 / CIP 109462 / JCM 13490 / 255-15) (Exiguobacterium sibiricum): rph, Ribonuclease PH (B1YJW6; by sequence model)
- Francisella philomiragia subsp. philomiragia (strain ATCC 25017 / CCUG 19701 / FSC 153 / O#319-036): rph, Ribonuclease PH (B0U040; by sequence model)
- Francisella tularensis subsp. holarctica (strain FTNF002-00 / FTA): rph, Ribonuclease PH (A7NA52; by sequence model)
- Francisella tularensis subsp. holarctica (strain LVS): rph, Ribonuclease PH (Q2A562; by sequence model)
- Francisella tularensis subsp. holarctica (strain OSU18): rph, Ribonuclease PH (Q0BNH8; by sequence model)
- Francisella tularensis subsp. mediasiatica (strain FSC147): rph, Ribonuclease PH (B2SF43; by sequence model)
- Francisella tularensis subsp. novicida (strain ATCC 15482 / CCUG 33449 / U112): rph, Ribonuclease PH (A0Q4X5; by sequence model)
- Francisella tularensis subsp. tularensis (strain FSC 198): rph, Ribonuclease PH (Q14HY4; by sequence model)
- Francisella tularensis subsp. tularensis (strain SCHU S4 / Schu 4): rph, Ribonuclease PH (Q5NGI2; by sequence model)
- Francisella tularensis subsp. tularensis (strain WY96-3418): rph, Ribonuclease PH (A4IYU1; by sequence model)
- Frankia casuarinae (strain DSM 45818 / CECT 9043 / HFP020203 / CcI3): rph, Ribonuclease PH (Q2JEN8; by sequence model)
- Geobacillus kaustophilus (strain HTA426): rph, Ribonuclease PH (Q5KWI5; by sequence model)
- Geobacillus sp. (strain WCH70): rph, Ribonuclease PH (C5D5M7; by sequence model)
- Geobacillus thermodenitrificans (strain NG80-2): rph, Ribonuclease PH (A4IRI5; by sequence model)
- Geobacter metallireducens (strain ATCC 53774 / DSM 7210 / GS-15): rph, Ribonuclease PH (Q39UG9; by sequence model)
- Geobacter sulfurreducens (strain ATCC 51573 / DSM 12127 / PCA): rph, Ribonuclease PH (Q74C79; by sequence model)
- Geotalea daltonii (strain DSM 22248 / JCM 15807 / FRC-32) (Geobacter daltonii): rph, Ribonuclease PH (B9M3E3; by sequence model)
- Geotalea uraniireducens (strain Rf4) (Geobacter uraniireducens): rph, Ribonuclease PH (A5G3S1; by sequence model)
- Gillisella ampelina (strain ATCC BAA-846 / DSM 112012 / S4) (Agrobacterium vitis): rph, Ribonuclease PH (B9JZG3; by sequence model)
- Glaesserella parasuis serovar 5 (strain SH0165) (Haemophilus parasuis): rph, Ribonuclease PH (B8F6D8; by sequence model)
- Gloeothece citriformis (strain PCC 7424) (Cyanothece sp. (strain PCC 7424)): rph, Ribonuclease PH (B7KB81; by sequence model)
- Haemophilus ducreyi (strain 35000HP / ATCC 700724): rph, Ribonuclease PH (Q7VP10; by sequence model)
- Haemophilus influenzae (strain 86-028NP): rph, Ribonuclease PH (Q4QNR6; by sequence model)
- Haemophilus influenzae (strain ATCC 51907 / DSM 11121 / KW20 / Rd): rph, Ribonuclease PH (P44444; by sequence model)
- Haemophilus influenzae (strain PittEE): rph, Ribonuclease PH (A5UAL6; by sequence model)
- Haemophilus influenzae (strain PittGG): rph, Ribonuclease PH (A5UG91; by sequence model)
- Hahella chejuensis (strain KCTC 2396): rph, Ribonuclease PH (Q2S8P0; by sequence model)
- Halalkalibacterium halodurans (strain ATCC BAA-125 / DSM 18197 / FERM 7344 / JCM 9153 / C-125) (Bacillus halodurans): rph, Ribonuclease PH (Q9K8D8; by sequence model)
- Halorhodospira halophila (strain DSM 244 / SL1) (Ectothiorhodospira halophila (strain DSM 244 / SL1)): rph, Ribonuclease PH (A1WVN7; by sequence model)
- Hamiltonella defensa subsp. Acyrthosiphon pisum (strain 5AT): rph, Ribonuclease PH (C4K3X0; by sequence model)
- Histophilus somni (strain 129Pt) (Haemophilus somnus): rph, Ribonuclease PH (Q0I4U1; by sequence model)
- Histophilus somni (strain 2336) (Haemophilus somnus): rph, Ribonuclease PH (B0UWM2; by sequence model)
- Hydrogenobaculum sp. (strain Y04AAS1): rph, Ribonuclease PH (B4U8T3; by sequence model)
- Idiomarina loihiensis (strain ATCC BAA-735 / DSM 15497 / L2-TR): rph, Ribonuclease PH (Q5QYL5; by sequence model)
- Klebsiella pneumoniae subsp. pneumoniae (strain ATCC 700721 / MGH 78578): rph, Ribonuclease PH (A6TFN5; by sequence model)
- Klebsiella variicola (strain 342) (Klebsiella pneumoniae): rph, Ribonuclease PH (B5XTF9; by sequence model)
- Laribacter hongkongensis (strain HLHK9): rph, Ribonuclease PH (C1DCK5; by sequence model)
- Legionella pneumophila: rph, Ribonuclease PH (Q9X528; by sequence model)
- Legionella pneumophila (strain Corby): rph, Ribonuclease PH (A5IDJ5; by sequence model)
- Legionella pneumophila (strain Lens): rph, Ribonuclease PH (Q5WV28; by sequence model)
- Legionella pneumophila (strain Paris): rph, Ribonuclease PH (Q5X3P0; by sequence model)
- Legionella pneumophila subsp. pneumophila (strain Philadelphia 1 / ATCC 33152 / DSM 7513): rph, Ribonuclease PH (Q5ZTZ6; by sequence model)
- Leifsonia xyli subsp. xyli (strain CTCB07): rph, Ribonuclease PH (Q6AEK9; by sequence model)
- Listeria innocua serovar 6a (strain ATCC BAA-680 / CLIP 11262): rph, Ribonuclease PH (Q92CH1; by sequence model)
- Listeria monocytogenes serotype 4a (strain HCC23): rph, Ribonuclease PH (B8DHZ4; by sequence model)
- Listeria monocytogenes serotype 4b (strain CLIP80459): rph, Ribonuclease PH (C1L2E3; by sequence model)
- Listeria monocytogenes serotype 4b (strain F2365): rph, Ribonuclease PH (Q720J1; by sequence model)
- Listeria monocytogenes serovar 1/2a (strain ATCC BAA-679 / EGD-e): rph, Ribonuclease PH (Q8Y7N6; by sequence model)
- Listeria welshimeri serovar 6b (strain ATCC 35897 / DSM 20650 / CCUG 15529 / CIP 8149 / NCTC 11857 / SLCC 5334 / V8): rph, Ribonuclease PH (A0AHX9; by sequence model)
- Mannheimia haemolytica (Pasteurella haemolytica): rph, Ribonuclease PH (Q9AES0; by sequence model)
- Mannheimia succiniciproducens (strain KCTC 0769BP / MBEL55E): rph, Ribonuclease PH (Q65W01; by sequence model)
- Maricaulis maris (strain MCS10) (Caulobacter maris): rph, Ribonuclease PH (Q0AKA6; by sequence model)
- Marinobacter nauticus (strain ATCC 700491 / DSM 11845 / VT8) (Marinobacter aquaeolei): rph, Ribonuclease PH (A1TY30; by sequence model)
- Marinomonas sp. (strain MWYL1): rph, Ribonuclease PH (A6W3H7; by sequence model)
- Mesorhizobium japonicum (strain LMG 29417 / CECT 9101 / MAFF 303099) (Mesorhizobium loti (strain MAFF 303099)): rph, Ribonuclease PH (Q98DN6; by sequence model)
- Methylobacillus flagellatus (strain ATCC 51484 / DSM 6875 / VKM B-1610 / KT): rph, Ribonuclease PH (Q1GXA4; by sequence model)
